MNXR105145: Urate exchange

Reaction: urate [side 1] = urate [side 2]
Mass and charge balanced. Transport between compartments.
Compounds:
- urate (MNXM1105965; chebi:17775), C5H4N4O3, charge 0, SMILES O=C1NC(=O)C2=C(N1)NC(=O)N2

The same reaction in each source database:
- BiGG EX_urate_e (Urate exchange): Urate C5H4N4O3 [model boundary] = Urate C5H4N4O3 [extracellular]
- BiGG URATEt (Urate export from cytosol): Urate C5H4N4O3 [extracellular] = Urate C5H4N4O3 [cytosol]
- BiGG URATEtex (Uric acid transport): Urate C5H4N4O3 [periplasm] = Urate C5H4N4O3 [extracellular]
- BiGG URATEtx (Urate export from peroxisome): Urate C5H4N4O3 [cytosol] = Urate C5H4N4O3 [peroxisome]
- Rhea 60368: urate(out) = urate(in)
- VMH URATEt: Urate [cytosol] => Urate [extracellular]
- VMH URATEtx: Urate [peroxisome] => Urate [cytosol]
